One subsystem of Curated model of A. baumannii ATCC 19606 (BioModels MODEL2406250008), a genome-scale metabolic model of Acinetobacter baumannii ATCC 19606 = CIP 70.34 = JCM 6841: 1 reaction and 8 genes.

reaction | equation | compartment | EC | gene rule | PMID
synthesis of nonadecenoyl-[acyl-carrier protein] | Propanoyl-[acyl-carrier protein] + 8 Malonyl-[acyl-carrier protein] + 15 NADPH => 15 NADP+ + Nonadecenoyl-[acyl-carrier protein] + 8 CO2 + 8 Acyl-carrier protein | cytoplasm | 1.1.1.100, 1.3.1.9, 2.3.1.41, 2.3.1.180, 4.2.1.- | PROKKA_03462 and PROKKA_00604 and (PROKKA_03267 or PROKKA_02588 or PROKKA_02772 or PROKKA_00377) and PROKKA_00091 and PROKKA_02657 | -

Genes: PROKKA_03462, PROKKA_00604, PROKKA_03267, PROKKA_02588, PROKKA_02772, PROKKA_00377, PROKKA_00091, PROKKA_02657

Subsystem: c19:1)